IGBP1: pathway-derived functional interactions
Reactome functional interaction network. Organism: Homo sapiens.

- IGBP1 acts on [catalysis] TP53, TP63, TP73.